MNXR162463: Acetyl Coenzyme A C-Acyltransferase

Reaction: acetyl-CoA (MNXM1104266) + cis,cis-tetradeca-5,8-dienoyl-CoA (MNXM1364054) = 3-oxo-cis,cis-7,10-hexadecadienoyl-CoA (MNXM166235) + 4 H(+) (MNXM1) + CoA (MNXM727276)
Mass and charge balanced.

The same reaction in each source database:
- BiGG RE1532M (Acetyl Coenzyme A C-Acyltransferase): Acetyl-CoA + Cis,Cis-Myristo-5,8-Dienoyl Coenzyme A = Coenzyme A + 3-oxo-cis,cis-7,10-hexadecadienoyl-CoA
- BiGG RE1532X (Acetyl Coenzyme A C-Acyltransferase): Acetyl-CoA + Cis,Cis-Myristo-5,8-Dienoyl Coenzyme A = Coenzyme A + 3-oxo-cis,cis-7,10-hexadecadienoyl-CoA
